IMP salvage (Mouse)
GO-CAM causal activity model. Organism: Mus musculus.

Activities in causal order:
1. adenine phosphoribosyltransferase activity, enabled by Aprt [PMID 6307822, PMID 9776749]
   input: adenine [PMID 6307822]
   part of: IMP salvage (primary output IMP) [PMID 9776749]
   provides input for step 5 (Ampd1 AMP deaminase activity) [PMID 27896074, PMID 6307822]; step 4 (Ampd2 AMP deaminase activity) [PMID 22212473, PMID 6307822]; step 3 (Ampd3 AMP deaminase activity) [PMID 24940686, PMID 6307822]
2. adenosine kinase activity, enabled by Adk [PMID 28751580]
   input: adenosine [PMID 28751580]
   part of: IMP salvage (primary output IMP)
   provides input for step 5 (Ampd1 AMP deaminase activity) [PMID 27896074, PMID 28751580]; step 4 (Ampd2 AMP deaminase activity) [PMID 22212473, PMID 28751580]; step 3 (Ampd3 AMP deaminase activity) [PMID 24940686, PMID 28751580]
3. AMP deaminase activity, enabled by Ampd3 [PMID 24940686]
   output: IMP [PMID 24940686]
   part of: IMP salvage (primary output IMP) [PMID 24940686]
4. AMP deaminase activity, enabled by Ampd2 [PMID 22212473]
   output: IMP [PMID 22212473]
   part of: IMP salvage (primary output IMP) [PMID 22212473]
5. AMP deaminase activity, enabled by Ampd1 [PMID 27896074]
   output: IMP [PMID 27896074]
   part of: IMP salvage (primary output IMP) [PMID 27896074]
6. GMP reductase activity, enabled by Gmpr [PMID 22332716]
   guanosine 5'-monophosphate => IMP [PMID 22332716]
   part of: IMP salvage (primary output IMP) [PMID 14419794]
7. 5'-nucleotidase activity, enabled by Nt5c2 [PMID 21873433]
   input: 2'-deoxyinosine-5'-monophosphate [PMID 21873433]
   part of: IMP salvage (primary output IMP)
   provides input for step 11 (Pnp purine-nucleoside phosphorylase activity) [PMID 21873433, PMID 819300]
8. 5'-nucleotidase activity, enabled by Nt5c [PMID 6301357]
   input: 2'-deoxyinosine-5'-monophosphate [PMID 6301357]
   part of: IMP salvage (primary output IMP)
   provides input for step 11 (Pnp purine-nucleoside phosphorylase activity) [PMID 6301357, PMID 819300]
9. GMP reductase activity, enabled by Gmpr2 [PMID 12669231]
   guanosine 5'-monophosphate => IMP [PMID 12669231]
   part of: IMP salvage (primary output IMP) [PMID 12009299]
10. 2'-deoxyadenosine deaminase activity, enabled by Ada [PMID 10720488]
   part of: IMP salvage (primary output IMP) [PMID 29690908]
   provides input for step 11 (Pnp purine-nucleoside phosphorylase activity) [PMID 10720488, PMID 819300]
11. purine-nucleoside phosphorylase activity, enabled by Pnp [PMID 819300]
   occurs in: cytosol [PMID 819300]
   part of: IMP salvage (primary output IMP) [PMID 819300]
   provides input for step 12 (Hprt1 hypoxanthine phosphoribosyltransferase activity) [PMID 10037486, PMID 819300, PMID 8878108]
12. hypoxanthine phosphoribosyltransferase activity, enabled by Hprt1 [PMID 10037486, PMID 8878108]
   occurs in: cytosol [PMID 819300]
   output: IMP [PMID 8878108]
   part of: IMP salvage (primary output IMP) [PMID 10037486, PMID 8878108]

Gene products: Ada, Adk, Ampd1, Ampd2, Ampd3, Aprt, Gmpr, Gmpr2, Hprt1, Nt5c, Nt5c2, Pnp